Organism: Arabidopsis thaliana
Cofactors: Magnesium
EC: 4.2.3.40

Function
Involved in sesquiterpene (C15) biosynthesis. The major product is (Z)-gamma-bisabolene with minor amounts of (E)-nerolidol and alpha-bisabolol.

Reactions catalysed
Farnesyl pyrophosphate => Pyrophosphate + γ-bisabolene

Enzyme or complex: (Z)-gamma-bisabolene synthase ((Z)-gamma-bisabolene synthase 1, TPS12, UniProt Q9T0J9)